Fructose and mannose metabolism in an organism that the file does not name
Subsystem of OptFlux repository model iCyj826, a genome-scale metabolic model of an organism that the file does not name. It holds 6 reactions and 8 genes.
The model file names no subsystems; reactions are grouped by the subsystem or pathway that their identifiers have in BiGG, VMH, KEGG or MetaCyc, so a group may be only a fragment of its pathway.

reaction | equation | compartment | EC | gene rule | PMID
rxn01329: D-Mannose 6-phosphate 1,6-phosphomutase | D-mannose-6-phosphate <-> D-Mannose1-phosphate | cytosol | 5.4.2.8 | Cyan7822_1602 or Cyan7822_3524 | -
rxn00640: GDP:D-mannose-1-phosphate guanylyltransferase | GDP + D-Mannose1-phosphate -> H+ + Phosphate + GDP-mannose | cytosol | 2.7.7.22 | Cyan7822_3963 | -
rxn00642: GDPmannose 4,6-hydro-lyase | GDP-mannose -> H2O + GDP-4-dehydro-D-rhamnose | cytosol | 4.2.1.47 | Cyan7822_4311 or Cyan7822_1396 | -
rxn03962: GDP-L-fucose:NADP+ 4-oxidoreductase (3,5-epimerizing) | NADP + GDP-L-fucose <-> H+ + NADPH + GDP-4-dehydro-D-rhamnose | cytosol | 1.1.1.271 | Cyan7822_4312 | -
rxn00641: GTP:alpha-D-mannose-1-phosphate guanylyltransferase | H+ + GTP + D-Mannose1-phosphate -> PPi + GDP-mannose | cytosol | 2.7.7.13 | Cyan7822_1602 | -
rxn01870: D-Fructose 1-phosphate D-glyceraldehyde-3-phosphate-lyase | D-fructose-1-phosphate <-> Glycerone-phosphate + D-Glyceraldehyde | cytosol | 4.1.2.13 | Cyan7822_1612 or Cyan7822_1659 | -